DIPHOSPHO-1D-MYO-INOSITOL-TETRAKISPHOSPH (cpd26872) in ModelSEED biochemistry

formula C6H8O24P6, charge -10, mass 660.0; SMILES O=P([O-])([O-])O[C@@H]1[C@H](OP(=O)([O-])[O-])[C@H](OP(=O)([O-])[O-])[C@@H](O)[C@H](OP(=O)([O-])[O-])[C@H]1OP(=O)([O-])OP(=O)([O-])O; InChIKey DKLABXZLIOMPIM-UOTPTPDRSA-D

Synonyms: a diphospho-1D-myo-inositol tetrakisphosphate

MetaCyc DIPHOSPHO-1D-MYO-INOSITOL-TETRAKISPHOSPH

Formed in:
- ATP + H+ + Inositol 1,3,4,5,6-pentakisphosphate <=> ADP + DIPHOSPHO-1D-MYO-INOSITOL-TETRAKISPHOSPH (rxn24025, EC 2.7.4.21)
Consumed in:
- H2O + DIPHOSPHO-1D-MYO-INOSITOL-TETRAKISPHOSPH => Phosphate + 2 H+ + Inositol 1,3,4,5,6-pentakisphosphate (rxn21266, EC 3.6.1.52)